ipo13b (ZFIN:ZDB-GENE-070706-1)
Organism: Danio rerio
Type: Gene Ontology causal activity model

Annotated activities:
- ipo13b acts causally upstream of or within retina layer formation [mutant phenotype: PMID 29700284]
- ipo13b acts causally upstream of or within visual behavior [mutant phenotype: PMID 29700284]
- ipo13b acts causally upstream of or within optokinetic behavior [mutant phenotype: PMID 29700284]